Rgs6 (MGI:MGI:1354730)
Organism: Mus musculus
Type: Gene Ontology causal activity model

Annotated activities:
- Rgs6 has GTPase activator activity [author statement supported by traceable reference: PMID 11342430]
- Rgs6 acts causally upstream of or within G protein-coupled receptor signaling pathway [author statement supported by traceable reference: PMID 11342430]
- Rgs6 has protein binding [physical interaction: PMID 15897264]
- Rgs6 has protein binding; input Gpr158; occurs in brain [physical interaction: PMID 22689652]